MNXR114067: 3'-phosphoadenylyl-sulfate:OA-6129-B1 sulfotransferase

Reaction: adenosine 3',5'-bisphosphate + OA-6129 C = 3'-phosphoadenylyl sulfate + OA-6129 B1
Mass and charge balanced.
Compounds:
- adenosine 3',5'-bisphosphate (MNXM1103458; chebi:58343), C10H11N5O10P2, charge -4, SMILES NC1=NC=NC2=C1N=CN2[C@@H]1O[C@H](COP(=O)([O-])[O-])[C@@H](OP(=O)([O-])[O-])[C@H]1O
- OA-6129 C (MNXM148383; chebi:176934), C20H31N3O11S2, charge 0, SMILES C[C@H](OS(=O)(=O)O)[C@@H]1C(=O)N2C(C(=O)O)=C(SCCNC(=O)CCNC(=O)[C@H](O)C(C)(C)CO)C[C@H]12
- 3'-phosphoadenylyl sulfate (MNXM1104555; chebi:58339), C10H11N5O13P2S, charge -4, SMILES NC1=NC=NC2=C1N=CN2[C@@H]1O[C@H](COP(=O)([O-])OS(=O)(=O)[O-])[C@@H](OP(=O)([O-])[O-])[C@H]1O
- OA-6129 B1 (MNXM65219; chebi:81040), C20H31N3O8S, charge 0, SMILES C[C@H](O)[C@@H]1C(=O)N2C(C(=O)O)=C(SCCNC(=O)CCNC(=O)[C@H](O)C(C)(C)CO)C[C@H]12
EC numbers: 2.8.2.-

The same reaction in each source database:
- KEGG R10751 (3'-phosphoadenylyl-sulfate:OA-6129-B1 sulfotransferase): 3'-Phosphoadenylyl sulfate + OA-6129 B1 <=> Adenosine 3',5'-bisphosphate + OA-6129 C
- ModelSEED rxn40481 (3'-phosphoadenylyl-sulfate:OA-6129-B1 sulfotransferase): 3-phosphoadenylylsulfate + OA-6129 B1 = Adenosine 3-5-bisphosphate + H+ + OA-6129 C
